Ascorbate and aldarate metabolism in Thermotoga sp. RQ7
Subsystem of Gautam2020-Metabolic network of Thermotoga sp. Strain RQ7 (BioModels BIOMD0000001092), a genome-scale metabolic model of Thermotoga sp. RQ7. It holds 2 reactions and 2 genes.
The model assigns no subsystems; reactions are grouped by the KEGG pathway of their KEGG reaction, so a group may be only a fragment of its pathway.

reaction | equation | compartment | EC | gene rule | PMID
UDPglucose 6-dehydrogenase | H2O + 2 NAD + UDPglucose → 3 H + 2 NADH; Nicotinamide adenine dinucleotide - reduced + UDP-D-glucuronate | cytosol | 1.1.1.22 | TRQ7_RS01575 | -
L-ribulose-phosphate 4-epimerase | L-Ribulose 5-phosphate ⇌ D Xylulose5 phosphate | cytosol | 5.1.3.4 | TRQ7_RS03350 | -

Genes: TRQ7_RS01575, TRQ7_RS03350